PTP4A1 (protein tyrosine phosphatase type IVA, member 1)
Signalling relations curated in SPIKE. Organism: Homo sapiens.

Upstream: MYC activates (+) PTP4A1 by transcription regulation. MYC putative target genes [Zeller 2006, PMID 17093053]
Interacts with: PTP4A2 (Y2H) [PMID 17145710, 17353931]; TNFAIP8 (Y2H) [PMID 17145710, 17353931]